# probable oligopeptidase (PA1304)

Organism: Pseudomonas aeruginosa PAO1
Location: Periplasmic
General function: proteolysis
Specific function: serine-type endopeptidase activity, serine-type exopeptidase activity, serine-type peptidase activity